Pathway figure: DNA damage checkpoint and repair: From the budding yeast Saccharomyces cerevisiae to the pathogenic fungus Candida albicans
Paper: DNA damage checkpoint and repair: From the budding yeast Saccharomyces cerevisiae to the pathogenic fungus Candida albicans. Shuangyan Yao, et al. Comput Struct Biotechnol J. 2021;19:6343-6354. PMC8645783, F1
Candidate Homo sapiens genes, from OCR of the figure and alias matching: CHEK2, RAD9A, ATR, NR1H2, MRC1, NECTIN1, NR1I2, ATP6AP2

Caption: Schematic diagram of DNA damage response. External and internal stresses induce DNA lesions. The damaged DNA may activate the DNA damage response signaling pathway, where DNA damage checkpoints play a central role in arresting the cell cycle and mediating the DNA repair process. The unsuccessful repairing of DNA lesions may cause apoptosis, cell death or cancer. Homologous recombination (HR); Non-homologous end joining (NHEJ); Base excision repair (BER); Nucleotide excision repair (NER); Postreplication repair (PRR); Mismatch repair (MMR).
